# Cftr (CF transmembrane conductance regulator)

Organism: Mus musculus
Source: PhosphoSitePlus regulatory sites

Modified sites with a known effect (6):
- S422 phosphorylation: SNGDRKHsSDENNVS | function: protein conformation | note: in vitro | PMID 19927121
- S659 phosphorylation: QFTEERRsSILTETL | domain CFTR_R | function: protein conformation | note: in vitro | PMID 19927121
- S660 phosphorylation: FTEERRSsILTETLR | domain CFTR_R | function: protein conformation | note: in vitro | PMID 19927121
- S670 phosphorylation: TETLRRFsVDDSSAP | domain CFTR_R | function: protein conformation | note: in vitro | PMID 19927121
- S737 phosphorylation: RLSLVPDsEQGEAAL | domain CFTR_R | function: activity, induced | PMID 35353541
- T1467 phosphorylation: ITALKEEtEEEVQET | function: protein degradation | note: protein destabilization | PMID 24058532

Protein type: Channel, chloride; EC 3.6.3.49; Hydrolase; Membrane protein, integral; Membrane protein, multi-pass; Transporter; Transporter, ABC family
UniProt: P26361
